One subsystem of iIS312_Amastigote, a genome-scale metabolic model of Trypanosoma cruzi Dm28c: 8 reactions and 8 genes.

- 4 4 dimethylcholesta 8 14 24 trienol + H+ + NADPH → 4 4 dimethylzymosterol + NADP+ in the endoplasmic reticulum. C-14 sterol reductase, encoded by TCDM_06655. Closed in the default model.
- Ergosta 5 7 22 24 28 tetraen 3beta ol + H+ + NADPH → Ergosterol + NADP+ in the endoplasmic reticulum. C s24 sterol reductase  endoplamic reticular (EC 1.3.1.71), encoded by TCDM_04950.
- 2 H+ + Hydroxymethylglutaryl CoA + 2 NADPH → CoA + R Mevalonate C6H11O4 + 2 NADP+ in the peroxisome/glyoxysome. Hydroxymethylglutaryl CoA reductase (ir) (EC 1.1.1.34), encoded by TCDM_02105.
- ATP C10H12N5O13P3 + R Mevalonate C6H11O4 → R 5 Phosphomevalonate + ADP C10H12N5O10P2 + H+ in the peroxisome/glyoxysome. Mevalonate kinase (atp) (EC 2.7.1.36), encoded by TCDM_05528.
- R 5 Phosphomevalonate + ATP C10H12N5O13P3 → R 5 Diphosphomevalonate + ADP C10H12N5O10P2 in the peroxisome/glyoxysome. Phosphomevalonate kinase (EC 2.7.4.2), encoded by TCDM_03152. Closed in the default model.
- R 5 Diphosphomevalonate + ATP C10H12N5O13P3 → ADP C10H12N5O10P2 + CO2 + Isopentenyl diphosphate + Phosphate in the peroxisome/glyoxysome. Diphosphomevalonate decarboxylase (EC 4.1.1.33), encoded by TCDM_09463. Closed in the default model.
- Isopentenyl diphosphate ⇌ Dimethylallyl diphosphate in the peroxisome/glyoxysome. Isopentenyl-diphosphate D-isomerase (EC 5.3.3.2), encoded by TCDM_01649.
- S Squalene 2 3 epoxide → Lanosterol in the endoplasmic reticulum. Lanosterol synthase (EC 5.4.99.7), encoded by TCDM_01843.

Genes: TCDM_06655, TCDM_04950, TCDM_09463, TCDM_02105, TCDM_01649, TCDM_01843, TCDM_05528, TCDM_03152

Subsystem: *Steroid Biosynthesis